baicalein-7-O-diglucoside
Homo sapiens, Comparative Toxicogenomics Database, MeSH C550990

Baicalein-7-O-diglucoside results in decreased expression of mRNA:
- ATF6, HSPA5 (PMID 26253462)

Baicalein-7-O-diglucoside results in decreased expression of protein:
- ATF6, HSPA5 (PMID 26253462)

Baicalein-7-O-diglucoside results in increased expression of mRNA:
- DDIT3, MAP2K3 (PMID 26253462)

Baicalein-7-O-diglucoside results in increased expression of protein:
- DDIT3, MAP2K3 (PMID 26253462)

Baicalein-7-O-diglucoside results in increased expression of protein modified form:
- MAP2K3 (PMID 26253462)

Interactions in context:
- SB 203580 inhibits the reaction [baicalein-7-O-diglucoside results in increased expression of DDIT3 protein] (PMID 26253462)

Effects on cell and tissue processes:
- baicalein-7-O-diglucoside results in increased positive regulation of apoptotic process, in B-Lymphocytes, Cell Line, Tumor (PMID 26253462)
- SB 203580 inhibits the reaction [baicalein-7-O-diglucoside results in increased positive regulation of apoptotic process], in B-Lymphocytes, Cell Line, Tumor (PMID 26253462)
- baicalein-7-O-diglucoside results in decreased positive regulation of cell population proliferation, in Cell Line, Tumor (PMID 26253462)
- baicalein-7-O-diglucoside results in increased positive regulation of p38MAPK cascade, in B-Lymphocytes, Cell Line, Tumor (PMID 26253462)
- SB 203580 inhibits the reaction [baicalein-7-O-diglucoside results in increased positive regulation of p38MAPK cascade], in B-Lymphocytes, Cell Line, Tumor (PMID 26253462)
- baicalein-7-O-diglucoside results in increased response to endoplasmic reticulum stress, in B-Lymphocytes, Cell Line, Tumor (PMID 26253462)
